# ANEURYSM, INTRACRANIAL BERRY, 1 (disorder)
Organism: Homo sapiens
Source: DisGeNet, disease

Members (4):
ANGPTL6, COL3A1, ENG, TGFBR3